# 1-hydroxy-1,2-dihydrolycopene:acceptor oxidoreductase
KEGG reaction R07523

[Equation]
Rhodovibrin <=> Hydroxyspirilloxanthin

[Compounds]
- Rhodovibrin (C15878, C41H60O2)
- Hydroxyspirilloxanthin (C15879, C41H58O2)

[Substrate-product pairs]
- Rhodovibrin / Hydroxyspirilloxanthin (RC02080)

[Pathways]
- Carotenoid biosynthesis (map00906)
- Metabolic pathways (map01100)
- Biosynthesis of secondary metabolites (map01110)

[Modules]
- Spirilloxanthin biosynthesis, bacteria, lycopene => spirilloxanthin (M01039)

[Enzymes]
- 1-hydroxycarotenoid 3,4-desaturase (EC 1.3.99.27)

[Orthologs]
- 1-hydroxycarotenoid 3,4-desaturase (crtD, K09845)

[Comment]
- methoxyneurosporene dehydrogenase(crtD)
